Pathway figure: Calculated (wB97M‐D4, def2‐TZVP) reaction mechanism for the carbene formation and metalation of 5a and a sterically reduced model
Paper: Facile Access to Chelating CAArC‐Phosphine (CAArCPhos) Palladium Complexes. K. Georg Leistikow, et al. Angew Chem Int Ed Engl. 2025 Oct 15;64(48). PMC12643342, S6

Caption: Calculated (wB97M‐D4, def2‐TZVP) reaction mechanism for the carbene formation and metalation of 5a and a sterically reduced model. See Supporting Information for computational details and a discussion of bond lengths on the reaction pathway. Gibbs energies are given in kcal mol−1. Numbers in parentheses are electronic energies
